Antibiotics, Antineoplastic
Homo sapiens, Comparative Toxicogenomics Database, MeSH D000903

Interactions in context:
- EGFR protein affects the susceptibility to Antibiotics, Antineoplastic (PMID 15981280)
